# lgt-thyA

Organism: Escherichia coli K-12 MG1655
Source: RegulonDB 14.5
Location: 2964361-2966037, reverse strand
Promoter sequences: the transcription start is the capital letter

Genes in order:
1. lgt (b2828): phosphatidylglycerol—prolipoprotein diacylglyceryl transferase
2. thyA (b2827): thymidylate synthase

Transcription units:
- lgt, from promoter lgtp (sigma70), start -84 from lgt, sequence tcatatacatatcttttaacggtatccggcaaccagccaggtccccttgtgctattattcGcacctttggagcgcctgaaa; ends at a mapped terminator. Strong evidence, PMID 1991715.
- thyA, from promoter thyAp (sigma70), start -99 from thyA, sequence gttgagtttttccgccagcccgacgcgcagtttaccggtgcctgggtgcagtacatcagcAtggggcaaattctttccatc; ends at a mapped terminator. Strong evidence, PMID 1991715.
- lgt, thyA, from promoter lgtp (sigma70), start -84 from lgt, sequence tcatatacatatcttttaacggtatccggcaaccagccaggtccccttgtgctattattcGcacctttggagcgcctgaaa; ends at a mapped terminator. Strong evidence, PMID 1991715, 2644208, 7896715.
